Ortholog: cytochrome c oxidase assembly protein subunit 17
KEGG ortholog K02260
Symbol: COX17

[Pathways]
- Oxidative phosphorylation (map00190)
- Metabolic pathways (map01100)
- Thermogenesis (map04714)

[Modules]
- Cytochrome c oxidase (M00154)

[Functional classification]
- KEGG Orthology (KO) > Brite Hierarchies > Protein families: genetic information processing > Mitochondrial biogenesis
- Mitochondrial biogenesis > Mitochondrial quality control factors > Mitochondrial respiratory chain complex assembly factors > Complex-IV assembly factors

[Genes in model organisms]
- Homo sapiens (human): COX17
- Mus musculus (house mouse): Cox17
- Drosophila melanogaster (fruit fly): Cox17
- Caenorhabditis elegans (nematode): cox-17
- Saccharomyces cerevisiae (budding yeast): COX17
- Arabidopsis thaliana (thale cress): AT1G53030, COX17
- Rattus norvegicus (rat): Cox17
- Danio rerio (zebrafish): cox17
- Schizosaccharomyces pombe (fission yeast): cox17
- Oryza sativa japonica (Japanese rice): 4330997, 4347084

[References]
- Szklarczyk R et al. Iterative orthology prediction uncovers new mitochondrial proteins and identifies C12orf62 as the human ortholog of COX14, a protein involved in the assembly of cytochrome c oxidase. Genome Biol 13:R12 (2012) doi:10.1186/gb-2012-13-2-r12
- Glerum DM et al. Characterization of COX17, a yeast gene involved in copper metabolism and assembly of cytochrome oxidase. J Biol Chem 271:14504-9 (1996) PMID:8662933
- Balandin T and Castresana C. AtCOX17, an Arabidopsis homolog of the yeast copper chaperone COX17. Plant Physiol 129:1852-7 (2002) doi:10.1104/pp.010963
